# flagellar biosynthesis protein FlhF
KEGG ortholog K02404
Symbol: flhF

[Functional classification]
* KEGG Orthology (KO) > Brite Hierarchies > Protein families: signaling and cellular processes > Bacterial motility proteins
* Bacterial motility proteins > Flagellar system > Flagellar assembly proteins > Others

[Genes in model organisms]
* Bacillus subtilis subsp. subtilis 168: flhF
* Pseudomonas aeruginosa PAO1: flhF

[Cross-references]
* COG: COG1419

[References]
* Kusumoto A et al. Regulation of polar flagellar number by the flhF and flhG genes in Vibrio alginolyticus. J Biochem 139:113-21 (2006) doi:10.1093/jb/mvj010
